A drug

Properties
Formula: C8H18N2O4S
Exact mass: 238.0987
Mol weight: 238.31

Efficacy
Dementia therapeutic agent

Targets
Amyloid beta

Name of this drug: Valiltramiprosate (USAN)
KEGG drug D12218

Comment
Treatment of Alzheimer's disease

Cross-references
CAS: 1034190-08-3
PubChem: 497620631
